SynGO synapse annotation of Nr3c2
GO-CAM causal activity model. Organism: Rattus norvegicus.
Rationale: Fig.6: "GR and MR labeling at asymmetrical synapses" - "MR-ir and GR-ir was expressed in pre- and postsynaptic sites. Qualitative examination of asymmetrical synapses revealed both GR-ir and MR-ir (MA1-620 and rMR1-18 1D5) at the PSD (Fig. 6B-D) and MR-ir at the presynaptic terminal (Fig. 6D), compared to the primary antibody omitted PSD (Fig. 6A)." Fig.7: "Quantitative analysis of labeling at postsynaptic density of asymmetrical synapses" - "Planned contrasts between the groups revealed a significant difference between the primary antibody omitted control and both MRs and GR (t=10.496; p<.001).". Experimental description: "20 male Sprague-Dawley rats with intact adrenal glands were used in this study"

Annotated activities:
1. activity of Nr3c2 [electron microscopy, immunodetection assay: PMID 21179518]
   occurs in: presynaptic active zone cytoplasmic component (part of glutamatergic synapse (part of amygdala)) [PMID 21179518]

Gene products: Nr3c2